A compound

Properties:
Formula: C12H19NO4
Exact mass: 241.1314
Mol weight: 241.28

Pathways:
Quorum sensing (map02024)

Classification:
Lipids > FA  Fatty acyls > FA08 Fatty amides > FA0803 Fatty acyl homoserine lactones

Name of this compound: N-(3-Oxooctanoyl)homoserine lactone
KEGG compound C11841
Also called: N-(3-Oxooctanoyl)-L-homoserine lactone; OOHL

Cross-references:
CAS: 147795-39-9
PubChem: 14003
ChEBI: 43778
LIPIDMAPS: LMFA08030004
PDB-CCD: LAE[PDBj]
NIKKAJI: J533.603A
